Text mining of the figure suggests these Homo sapiens genes: CTD, NAB2, TREX2, GLE1

Caption: This can be subdivided into four stages: (i) generation of mature messenger ribonucleoproteins (mRNPs) involving 5′ capping, 3′ polyadenylation, splicing, and with the addition of Yra1, the TREX complex, SR proteins, and Nab2. Although these modifications mostly take place co-transcriptionally, some also take place subsequently. (ii) Generation of an export-competent mRNP in which Yra1 and the TREX complex are removed and the Mex67-Mtr2 nuclear export factor is attached. (iii) Export to the cytoplasm though the NPC transport channel facilitated by the interaction between Mex67–Mtr2 and the FG-nucleoporins that overcomes their barrier function. Finally, (iv) disassembly of the mRNP at the NPC cytoplasmic face mediated by Dbp5, Gel1, and IP6 removes Mex67–Mtr2 and Nab2, and releases the transcript into the cytoplasm for translation and prevents its return to the nucleus. Figure modified from [2]. Abbreviations: CTD, C-terminal domain; IP6, inositol hexakisphosphate; NPC, nuclear pore complex; SR proteins, Ser/Arg-rich proteins; TREX complex, transcription-export complex
Paper: From transcription to export: mRNA’s winding path to the cytoplasm. Murray Stewart, et al. Trends Biochem Sci. 2025 Sep 01;50(9). PMC7619002, F1
Pathway figure: The mRNA export pathway
